Ligand: Cd6
Organism: Mus musculus
Protein name: T-cell differentiation antigen CD6

Receptors in cell-cell communication lists:
1. Alcam (CD166 antigen): listed by Baccin 2020, CellChatDB v2, CellTalkDB, ConnectomeDB2025, NicheNet v1; CD6 signalling; cell-cell contact; inferred from the human pair; predicted; membrane ligand; curators' verdict: correct; PMID 23602662, 9209500, 26146185, 24496453
2. Cd44 (CD44 antigen): listed by ConnectomeDB2025; inferred from the human pair; PMID 37820034